phoxim
Gallus gallus, Comparative Toxicogenomics Database, MeSH C003135

Interactions in context:
- phoxim binds to and results in increased activity of AR protein (PMID 33049310)
- phoxim binds to and results in increased activity of ESR1 protein (PMID 33049310)
